Piperonyl Butoxide
Sarcoptes scabiei, Comparative Toxicogenomics Database, MeSH D010882

Effects on cell and tissue processes:
- Piperonyl Butoxide results in decreased coumarin 7-hydroxylase activity (PMID 19125173)
- [Piperonyl Butoxide results in decreased coumarin 7-hydroxylase activity] which results in increased susceptibility to Permethrin (PMID 19125173)
- Piperonyl Butoxide affects response to pyrethroid (PMID 19125173)
